# (24R,24(1)R)-Fucosterol epoxide
KEGG compound C03910
Also called: (24R,28R)-Fucosterol epoxide; (3beta,24R,28R)-24,28-Epoxystigmast-5-en-3-ol; (24R,24'R)-Fucosterol epoxide

[Properties]
Formula: C29H48O2
Exact mass: 428.3654
Mol weight: 428.69

[Reactions]
(24R,24(1)R)-Fucosterol epoxide <=> Desmosterol + Acetaldehyde (R03723, EC 4.1.2.33)

[Classification]
Lipids > ST  Sterol lipids > ST01 Sterols > ST0104 Stigmasterols and C24-ethyl derivatives

[Cross-references]
PubChem: 6640
LIPIDMAPS: LMST01040151
NIKKAJI: J2.744.566G
